A glycan

Properties
  Mass: 1098.1
  Composition: (GlcNAc)1 (LRha)6

This glycan is (GlcNAc)1 (LRha)6.
KEGG glycan G06018

Cross-references
  CCSD
  GlyTouCan: G38660JT
  JCGGDB: JCGG-STR012107
